butanoyl-CoA + hydrogencarbonate + ATP = (2R)-ethylmalonyl-CoA + ADP + phosphate + H(+)
Rhea reaction RHEA:59536

Left side:
- butanoyl-CoA [butyryl-CoA(4−)]: CHEBI:57371; formula C25H38N7O17P3S, charge -4; SMILES CCCC(=O)SCCNC(=O)CCNC(=O)[C@H](O)C(C)(C)COP(=O)([O-])OP(=O)([O-])OC[C@H]1O[C@@H](n2cnc3c(N)ncnc32)[C@H](O)[C@@H]1OP(=O)([O-])[O-]
- hydrogencarbonate: CHEBI:17544; formula CHO3, charge -1; SMILES O=C([O-])O
- ATP [ATP(4−)]: CHEBI:30616; formula C10H12N5O13P3, charge -4; SMILES Nc1ncnc2c1ncn2[C@@H]1O[C@H](COP(=O)([O-])OP(=O)([O-])OP(=O)([O-])[O-])[C@@H](O)[C@H]1O
Right side:
- (2R)-ethylmalonyl-CoA [(R)-ethylmalonyl-CoA(5−)]: CHEBI:85316; formula C26H37N7O19P3S, charge -5; SMILES CC[C@H](C(=O)[O-])C(=O)SCCNC(=O)CCNC(=O)[C@H](O)C(C)(C)COP(=O)([O-])OP(=O)([O-])OC[C@H]1O[C@@H](n2cnc3c(N)ncnc32)[C@H](O)[C@@H]1OP(=O)([O-])[O-]
- ADP [ADP(3−)]: CHEBI:456216; formula C10H12N5O10P2, charge -3; SMILES Nc1ncnc2c1ncn2[C@@H]1O[C@H](COP(=O)([O-])OP(=O)([O-])[O-])[C@@H](O)[C@H]1O
- phosphate [hydrogenphosphate]: CHEBI:43474; formula HO4P, charge -2; SMILES O=P([O-])([O-])O
- H(+) [hydron]: CHEBI:15378; formula H, charge 1; SMILES [H+]
Reaction SMILES (left to right): CCCC(=O)SCCNC(=O)CCNC(=O)[C@H](O)C(C)(C)COP(=O)([O-])OP(=O)([O-])OC[C@H]1O[C@@H](N2C=NC3=C2N=CN=C3N)[C@H](O)[C@@H]1OP(=O)([O-])[O-].O=C([O-])O.NC1=NC=NC2=C1N=CN2[C@@H]1O[C@H](COP(=O)([O-])OP(=O)([O-])OP(=O)([O-])[O-])[C@@H](O)[C@H]1O>>CC[C@H](C(=O)[O-])C(=O)SCCNC(=O)CCNC(=O)[C@H](O)C(C)(C)COP(=O)([O-])OP(=O)([O-])OC[C@H]1O[C@@H](N2C=NC3=C2N=CN=C3N)[C@H](O)[C@@H]1OP(=O)([O-])[O-].NC1=NC=NC2=C1N=CN2[C@@H]1O[C@H](COP(=O)([O-])OP(=O)([O-])[O-])[C@@H](O)[C@H]1O.O=P([O-])([O-])O.[H+]
Status: approved, chemically balanced.
Comment: Side reaction of propionyl-CoA carboxylase and acetyl-CoA carboxylase.

Literature: PMID:14004432, PMID:13752080, PMID:23334546, PMID:22016388
